Curated chemical-gene interactions, Comparative Toxicogenomics Database
Organism: Rattus norvegicus

Interactions in context:
- [Toluene 2,4-Diisocyanate co-treated with the compound] results in increased expression of TAC1 mRNA (PMID 10673198)
- [Toluene 2,4-Diisocyanate co-treated with the compound] results in increased expression of TAC1 protein (PMID 10673198)

Compound: 2,6-diisocyanatotoluene (MeSH C026942)
